Rad51ap1 (MGI:MGI:1098224)
Organism: Mus musculus
Type: Gene Ontology causal activity model

Annotated activities:
- Rad51ap1 acts causally upstream of or within DNA recombination [physical interaction: PMID 9192668]
Other statements:
- Rad51ap1 (located in nucleus) [direct assay: PMID 9192668]